Eldr (MGI:MGI:1919985)
GO-CAM causal activity model. Organism: Mus musculus.

Annotated activities:
- Eldr acts causally upstream of or within regulation of gene expression [PMID 26034286]
- Eldr has no recorded molecular function [GO_REF:0000015]
- Eldr acts causally upstream of or within response to wounding [PMID 24917243]
Other statements:
- Eldr has no recorded location [GO_REF:0000015]